Il1rl1: innate immunity interactions
Curated in InnateDB. Organism: Mus musculus.

- Il1rap physically associates with Il1rl1 (physical association). anti tag coimmunoprecipitation, epithelial cell, embryonic kidney cell line, PMID 18003919